MNXR133821: arginase

Reaction: urea (MNXM117) + 4-Amino-2-nitrophenylacetate (MNXM166309) + H(+) (MNXM1) = 4-Guanidino-2-nitrophenylacetate (MNXM166369) + H2O (WATER)
Mass and charge balanced.
EC numbers: 3.5.3.1 (arginase)

The same reaction in each source database:
- SABIO-RK 9585: H2O + 4-Guanidino-2-nitrophenylacetate = Urea + 4-Amino-2-nitrophenylacetate
